Curated chemical-gene interactions, Comparative Toxicogenomics Database
Organism: Aquarana catesbeiana

Interactions in context:
- [the compound co-treated with Thyroxine] inhibits the reaction [CRH protein results in increased secretion of TSHB protein] (PMID 17959175)
- [the compound co-treated with Triiodothyronine] inhibits the reaction [CRH protein results in increased secretion of TSHB protein] (PMID 17959175)
- the compound inhibits the reaction [CRH protein results in increased secretion of TSHB protein] (PMID 17959175)
- the compound inhibits the reaction [TRH protein results in increased secretion of PRL protein] (PMID 17959175)
- the compound inhibits the reaction [Triiodothyronine metabolite results in increased expression of THRA mRNA] (PMID 15590988)
- the compound inhibits the reaction [TRH protein results in increased secretion of TSHB protein] (PMID 17959175)
- the compound analog inhibits the reaction [Triiodothyronine binds to TTR protein] (PMID 12649043)
- the compound inhibits the reaction [Triiodothyronine binds to TTR protein] (PMID 12649043)

Compound: bisphenol A (MeSH C006780)
